# Secretory_granule_organization
Type: phenotype
Organism: Homo sapiens
Identifier: SIGNOR-PH87

Curated causal relations that act on it:
- CHGA (Chromogranin-A) up-regulates Secretory_granule_organization (phenotype) (indirect).
  Evidence (PMID 12456801; Mus musculus): CgA was initially identified as the major soluble matrix protein of secretory vesicles formed in neuroendocrine cells. Its functions include modulation of secretory granule stability, prohormone processing, and regulation of peptide sorting into secretory pathways